Text mining of the figure suggests these Homo sapiens genes: SGK3, PDK1, FLII, BAD, FOXO3

Caption: A diagram of the proposed cell survival signaling pathway in ER+ breast cancer cells with PI3KCA mutations and low phosphorylated Akt. SGK3 is induced by estrogen/ER through transcriptional mechanism and phosphorylated by PDK1 activated by PI3KCA mutations. SGK3 exerts cell survival signaling by up-regulating Bcl-xL expression, inhibiting the proapoptotic proteins [Bcl-2 antagonist of cell death (Bad) and Forkhead box O3 (FoxO3)] and phosphorylating Flightless I (FLII), thus enhancing nuclear receptor (NR)-mediated transcriptions.
Paper: SGK3 Is an Estrogen-Inducible Kinase Promoting Estrogen-Mediated Survival of Breast Cancer Cells. Yuanzhong Wang, et al. Mol Endocrinol. 2011 Jan;25(1):72-82. PMC3089033, F8
Pathway figure: Diagram of the proposed cell survival signaling pathway in ER+ breast cancer cells with PI3KCA mutations and low phosphorylated Akt
